Itgb8 (MGI:MGI:1338035)
GO-CAM causal activity model. Organism: Mus musculus.

Annotated activities:
- Itgb8 acts causally upstream of or within ganglioside metabolic process [mutant phenotype: PMID 16251442]